One subsystem of Sco-GEM, a genome-scale metabolic model of Streptomyces coelicolor A3(2): 5 reactions and 18 genes.
The model file names no subsystems; reactions are grouped by the subsystem or pathway that their identifiers have in BiGG, VMH, KEGG or MetaCyc, so a group may be only a fragment of its pathway.

- Cellobiose + H2O → 2 D-Glucose in the cytoplasm. b-glucosidase (cellobiose) (EC 3.2.1.21), encoded by SC5G9.02 or SCF51A.36 or SCG22.05 or SCC117.04 or 2SCC13.06 or SC5H4.09c or SCO6597 or SC1F2.01 or SC1H10.20 or SC5F1.12.
- Maltose + Phosphate ⇌ beta-D-glucopyranose1-phosphate + D-Glucose in the cytoplasm. maltose phosphorylase (EC 2.4.1.8), encoded by G_SCO0616.
- Phosphate + Trehalose ⇌ beta-D-glucopyranose1-phosphate + D-Glucose in the cytoplasm. trehalose phosphorylase (EC 2.4.1.64), encoded by G_SCO0616 or G_SCO0721.
- H2O + Maltose → 2 D-Glucose in the cytoplasm. alpha-glucosidase (EC 3.2.1.20), encoded by SC1A8A.14 or SCO2228 or SCH63.27 or aglA.
- H2O + Maltotriose → D-Glucose + Maltose in the extracellular. Maltodextrin glucosidase (maltotriose) (EC 3.2.1.20), encoded by aml or amlB.

Subsystem: Starch and sucrose metabolism